L-lysine biosynthesis via DAP pathway in Caulobacter sp. (strain K31)

Class: Amino-acid biosynthesis

Sub-pathway: LL-2,6-diaminopimelate from (S)-tetrahydrodipicolinate (succinylase route)
Step 3 of 3: Succinyl-diaminopimelate desuccinylase, gene dapE (Caul_4562), UniProt B0T134, EC 3.5.1.18
  N-succinyl-(2S,6S)-2,6-diaminopimelate + H2O = (2S,6S)-2,6-diaminopimelate + succinate [RHEA:22608]
  Cofactors: Zn(2+), Co(2+)
  Evidence for the pathway: by sequence model

Sub-pathway: DL-2,6-diaminopimelate from LL-2,6-diaminopimelate
Step 1 of 1: Diaminopimelate epimerase, gene dapF (Caul_4868), UniProt B0T542, EC 5.1.1.7
  (2S,6S)-2,6-diaminopimelate = meso-2,6-diaminopimelate [RHEA:15393]
  Location: Cytoplasm
  Function: Catalyzes the stereoinversion of LL-2,6-diaminopimelate (L,L-DAP) to meso-diaminopimelate (meso-DAP), a precursor of L-lysine and an essential component of the bacterial peptidoglycan.
  Evidence for the pathway: by sequence model
